MNXR180379: TR_met49_c_r

Reaction: 3-hydroxybenzyl alcohol [side 1] = 3-hydroxybenzyl alcohol [side 2]
Mass and charge balanced. Transport between compartments.
Compounds:
- 3-hydroxybenzyl alcohol (MNXM2785; chebi:17069), C7H8O2, charge 0, SMILES OCC1=CC(O)=CC=C1

The same reaction in each source database:
- ModelSEED rxn33821 (TR_met49_c_r): 3-Hydroxybenzyl alcohol [inside] = 3-Hydroxybenzyl alcohol [outside]
- ModelSEED rxn33823 (TR_met49_c_p): 3-Hydroxybenzyl alcohol [inside] = 3-Hydroxybenzyl alcohol [outside]
